MNXR148336: acyl-CoA:2-acylglycerol O-acyltransferase

Reaction: CoA (MNXM727276) + 1,2-Diacyl-sn-glycerol (MNXM738570) = Acyl-CoA (MNXM729259) + 1-Acylglycerol (MNXM733607)
Not balanced or not checked.
Compounds:
- CoA (MNXM727276; chebi:57287), C21H32N7O16P3S, charge -4, SMILES CC(C)(COP(=O)([O-])OP(=O)([O-])OC[C@H]1O[C@@H](N2C=NC3=C2N=CN=C3N)[C@H](O)[C@@H]1OP(=O)([O-])[O-])[C@@H](O)C(=O)NCCC(=O)NCCS
- 1,2-Diacyl-sn-glycerol (MNXM738570; keggC:C00641), C5H6O5*2, charge 0, SMILES [*]C(=O)OCC(CO)OC([*])=O
- Acyl-CoA (MNXM729259; keggC:C00040), C22H35N7O17P3S*, charge 0, SMILES [*]C(=O)SCCNC(=O)CCNC(=O)[C@H](O)C(C)(C)COP(=O)(O)OP(=O)(O)OC[C@H]1O[C@@H](N2C=NC3=C2N=CN=C3N)[C@H](O)[C@@H]1OP(=O)(O)O
- 1-Acylglycerol (MNXM733607; keggC:C01885), C4H7O4*, charge 0, SMILES [*]C(=O)OCC(O)CO
EC numbers: 2.3.1.22 (2-acylglycerol O-acyltransferase)

The same reaction in each source database:
- KEGG R03755 (acyl-CoA:2-acylglycerol O-acyltransferase): Acyl-CoA + 1-Acylglycerol <=> CoA + 1,2-Diacyl-sn-glycerol
